L-proline biosynthesis in Picosynechococcus sp. (strain ATCC 27264 / PCC 7002 / PR-6) (Agmenellum quadruplicatum)

Class: Amino-acid biosynthesis

Sub-pathway: L-glutamate 5-semialdehyde from L-glutamate
Step 1 of 2: Glutamate 5-kinase, gene proB (SYNPCC7002_A1782), UniProt B1XPQ6, EC 2.7.2.11
  L-glutamate + ATP = L-glutamyl 5-phosphate + ADP [RHEA:14877]
  Location: Cytoplasm
  Evidence for the pathway: by sequence model
Step 2 of 2: Gamma-glutamyl phosphate reductase, gene proA (SYNPCC7002_A2614), UniProt B1XLA4, EC 1.2.1.41
  L-glutamate 5-semialdehyde + phosphate + NADP(+) = L-glutamyl 5-phosphate + NADPH + H(+) [RHEA:19541]
  Location: Cytoplasm
  Function: Catalyzes the NADPH-dependent reduction of L-glutamate 5-phosphate into L-glutamate 5-semialdehyde and phosphate. The product spontaneously undergoes cyclization to form 1-pyrroline-5-carboxylate.
  Evidence for the pathway: by sequence model
